Virtual Cell model: Muller2008 - MAPKactivation_Dynamics

Publication: PMID 18171696


Species
- FGFR: initial 0
- MSH: initial 0
- B_Raf: initial 0
- MAPK: initial 0
- C_Raf_inactive: initial 0
- g2_0: initial (1000000.0 * ((t >= 0.0) && (t < 5.0)))
- C_Raf: initial 0
- g1_0: initial (1000000.0 * ((t >= 5.0) && (t < 10.0)) * !(((t >= 0.0) && (t < 5.0))))

Reactions
1. FGFR_Activation: (nothing) => FGFR
   modifier: g1_0
   rate = (sbmlRateFactor * a1 * g1 / (b1 + g1))
   with sbmlRateFactor = 16666.7 60 second.litre.uM.s-1.mol-1
   in Compartment
2. FGFR_Degradation: FGFR => (nothing)
   rate = (sbmlRateFactor * d1 * FGFR * FGFR_ConcFactor)
   with sbmlRateFactor = 16666.7 60 second.litre.uM.s-1.mol-1, FGFR_ConcFactor = 1e-06 mol.litre-1.uM-1
   in Compartment
3. MSH_Activation: (nothing) => MSH
   modifier: g2_0
   rate = (sbmlRateFactor * a2 * g2 / (b2 + g2))
   with sbmlRateFactor = 16666.7 60 second.litre.uM.s-1.mol-1
   in Compartment
4. MSH_Degradation: MSH => (nothing)
   rate = (sbmlRateFactor * d2 * MSH * MSH_ConcFactor)
   with sbmlRateFactor = 16666.7 60 second.litre.uM.s-1.mol-1, MSH_ConcFactor = 1e-06 mol.litre-1.uM-1
   in Compartment
5. C_Raf_Activation_1: (nothing) => C_Raf
   modifiers: FGFR (raises the rate), C_Raf_inactive (lowers the rate)
   rate = (sbmlRateFactor * f13 * ( - (C_Raf_inactive * C_Raf_inactive_ConcFactor) + E - (C_Raf * C_Raf_ConcFactor)) * FGFR * FGFR_ConcFactor)
   with sbmlRateFactor = 16666.7 60 second.litre.uM.s-1.mol-1, FGFR_ConcFactor = 1e-06 mol.litre-1.uM-1, C_Raf_inactive_ConcFactor = 1e-06 mol.litre-1.uM-1, C_Raf_ConcFactor = 1e-06 mol.litre-1.uM-1
   in Compartment
6. C_Raf_Activation_2: (nothing) => C_Raf
   modifiers: MAPK (raises the rate), C_Raf_inactive (lowers the rate)
   rate = (sbmlRateFactor * f53 * ( - (C_Raf_inactive * C_Raf_inactive_ConcFactor) + E - (C_Raf * C_Raf_ConcFactor)) * MAPK * MAPK_ConcFactor)
   with sbmlRateFactor = 16666.7 60 second.litre.uM.s-1.mol-1, MAPK_ConcFactor = 1e-06 mol.litre-1.uM-1, C_Raf_inactive_ConcFactor = 1e-06 mol.litre-1.uM-1, C_Raf_ConcFactor = 1e-06 mol.litre-1.uM-1
   in Compartment
7. C_Raf_Degradation: C_Raf => (nothing)
   rate = (sbmlRateFactor * d3 * C_Raf * C_Raf_ConcFactor)
   with sbmlRateFactor = 16666.7 60 second.litre.uM.s-1.mol-1, C_Raf_ConcFactor = 1e-06 mol.litre-1.uM-1
   in Compartment
8. B_Raf_Activation_1: (nothing) => B_Raf
   modifier: FGFR (raises the rate)
   rate = (sbmlRateFactor * f14 * FGFR * FGFR_ConcFactor)
   with sbmlRateFactor = 16666.7 60 second.litre.uM.s-1.mol-1, FGFR_ConcFactor = 1e-06 mol.litre-1.uM-1
   in Compartment
9. B_Raf_Activation_2: (nothing) => B_Raf
   modifier: MSH (raises the rate)
   rate = (sbmlRateFactor * f24 * MSH * MSH_ConcFactor)
   with sbmlRateFactor = 16666.7 60 second.litre.uM.s-1.mol-1, MSH_ConcFactor = 1e-06 mol.litre-1.uM-1
   in Compartment
10. B_Raf_Degradation: B_Raf => (nothing)
   rate = (sbmlRateFactor * d4 * B_Raf * B_Raf_ConcFactor)
   with sbmlRateFactor = 16666.7 60 second.litre.uM.s-1.mol-1, B_Raf_ConcFactor = 1e-06 mol.litre-1.uM-1
   in Compartment
11. MAPK_Activation_1: (nothing) => MAPK
   modifier: C_Raf (raises the rate)
   rate = (sbmlRateFactor * f35 * C_Raf * C_Raf_ConcFactor)
   with sbmlRateFactor = 16666.7 60 second.litre.uM.s-1.mol-1, C_Raf_ConcFactor = 1e-06 mol.litre-1.uM-1
   in Compartment
12. MAPK_Activation_2: (nothing) => MAPK
   modifier: B_Raf (raises the rate)
   rate = (sbmlRateFactor * f45 * B_Raf * B_Raf_ConcFactor)
   with sbmlRateFactor = 16666.7 60 second.litre.uM.s-1.mol-1, B_Raf_ConcFactor = 1e-06 mol.litre-1.uM-1
   in Compartment
13. MAPK_Degradation: MAPK => (nothing)
   rate = (sbmlRateFactor * d5 * MAPK * MAPK_ConcFactor)
   with sbmlRateFactor = 16666.7 60 second.litre.uM.s-1.mol-1, MAPK_ConcFactor = 1e-06 mol.litre-1.uM-1
   in Compartment
14. C_Raf_Inactivation: C_Raf <=> C_Raf_inactive
   modifier: MSH (raises the rate)
   rate = (sbmlRateFactor * h36_y3 * MSH * MSH_ConcFactor * C_Raf * C_Raf_ConcFactor)
   with sbmlRateFactor = 16666.7 60 second.litre.uM.s-1.mol-1, MSH_ConcFactor = 1e-06 mol.litre-1.uM-1, C_Raf_ConcFactor = 1e-06 mol.litre-1.uM-1
   in Compartment
15. Inactive_C_Raf_degradation: C_Raf_inactive => (nothing)
   rate = (sbmlRateFactor * d6 * C_Raf_inactive * C_Raf_inactive_ConcFactor)
   with sbmlRateFactor = 16666.7 60 second.litre.uM.s-1.mol-1, C_Raf_inactive_ConcFactor = 1e-06 mol.litre-1.uM-1
   in Compartment

Parameters
a1 = 10 6.0E-5 mole.litre-1.second-1; VC_TimeConvFactor = 0.0166667 1; g1 = ((((t * VC_TimeConvFactor) >= 5.0) && ((t * VC_TimeConvFactor) < 10.0)) * !((((t * VC_TimeConvFactor) >= 0.0) && ((t * VC_TimeConvFactor) < 5.0)))); b1 = 10; d1 = 0.2 0.016666694444490742 second-1; a2 = 10 6.0E-5 mole.litre-1.second-1; g2 = (((t * VC_TimeConvFactor) >= 0.0) && ((t * VC_TimeConvFactor) < 5.0)); b2 = 10; d2 = 0.1 0.016666694444490742 second-1; f53 = 1.5 6.0E-5 litre.mole-1.second-1; f13 = 0.6 6.0E-5 litre.mole-1.second-1; h36_y3 = 0.1 6.0E-5 litre.mole-1.second-1
d3 = 1 0.016666694444490742 second-1; E = 10; f14 = 0.1 0.016666694444490742 second-1; f24 = 0.8 0.016666694444490742 second-1; d4 = 1.1 0.016666694444490742 second-1; f35 = 0.3 0.016666694444490742 second-1; f45 = 0.1 0.016666694444490742 second-1; d5 = 1 0.016666694444490742 second-1; d6 = 0.001 0.016666694444490742 second-1